Organism: Azospirillum brasilense

Sub-pathway: L-tryptophan from chorismate
Step 1 of 5: Anthranilate synthase, gene trpE(G), UniProt P50872, EC 4.1.3.27
  chorismate + L-glutamine = anthranilate + pyruvate + L-glutamate + H(+) [RHEA:21732]
Step 1 of 5: Anthranilate synthase component 2, gene trpG, UniProt P26922, EC 4.1.3.27
  chorismate + L-glutamine = anthranilate + pyruvate + L-glutamate + H(+) [RHEA:21732]
  Function: Part of a heterotetrameric complex that catalyzes the two-step biosynthesis of anthranilate, an intermediate in the biosynthesis of L-tryptophan. In the first step, the glutamine-binding beta subunit (TrpG) of anthranilate synthase (AS) provides the glutamine amidotransferase activity which generates ammonia as a substrate that, along with chorismate, is used in the second step, catalyzed by the large alpha subunit of AS (TrpE) to produce anthranilate. In the absence of TrpG, TrpE can synthesize anthranilate directly from chorismate and high concentrations of ammonia (By similarity). Participates in the tryptophan-dependent indole-3-acetic acid production, which is a phytohormone released by A.brasilense.
Step 2 of 5: Anthranilate phosphoribosyltransferase, gene trpD, UniProt P26924, EC 2.4.2.18
  N-(5-phospho-beta-D-ribosyl)anthranilate + diphosphate = 5-phospho-alpha-D-ribose 1-diphosphate + anthranilate [RHEA:11768]
  Cofactors: Mg(2+)
  Evidence for the pathway: by sequence model
Step 4 of 5: Indole-3-glycerol phosphate synthase, gene trpC, UniProt P26938, EC 4.1.1.48
  1-(2-carboxyphenylamino)-1-deoxy-D-ribulose 5-phosphate + H(+) = (1S,2R)-1-C-(indol-3-yl)glycerol 3-phosphate + CO2 + H2O [RHEA:23476]
  Function: Participates in the tryptophan-dependent indole-3-acetic acid production, which is a phytohormone released by A.brasilense.
Step 5 of 5: Tryptophan synthase alpha chain, gene trpA, UniProt Q9LAG8, EC 4.2.1.20
  (1S,2R)-1-C-(indol-3-yl)glycerol 3-phosphate + L-serine = D-glyceraldehyde 3-phosphate + L-tryptophan + H2O [RHEA:10532]
  Evidence for the pathway: by sequence model

Pathway: L-tryptophan biosynthesis (amino-acid biosynthesis) in Azospirillum brasilense.
